MNXR147797: ATP:acylglycerol 3-phosphotransferase

Reaction: ATP + 2-Glyceride = ADP + 2-Acyl-sn-glycerol 3-phosphate
Not balanced or not checked.
Compounds:
- ATP (MNXM3; chebi:30616), C10H12N5O13P3, charge -4, SMILES NC1=NC=NC2=C1N=CN2[C@@H]1O[C@H](COP(=O)([O-])OP(=O)([O-])OP(=O)([O-])[O-])[C@@H](O)[C@H]1O
- 2-Glyceride (MNXM734333; seedM:cpd01431), C4H7O4*, charge 0, SMILES [*]C(=O)OC(CO)CO
- ADP (MNXM40333; chebi:456216), C10H12N5O10P2, charge -3, SMILES NC1=NC=NC2=C1N=CN2[C@@H]1O[C@H](COP(=O)([O-])OP(=O)([O-])[O-])[C@@H](O)[C@H]1O
- 2-Acyl-sn-glycerol 3-phosphate (MNXM729350; seedM:cpd12439), C4H6O7P*, charge -2, SMILES [*]C(=O)O[C@H](CO)COP(=O)([O-])[O-]
EC numbers: 2.7.1.94 (acylglycerol kinase)

The same reaction in each source database:
- ModelSEED rxn06234 (ATP:acylglycerol 3-phosphotransferase; R02758): ATP + 2-Glyceride = ADP + H+ + 2-Acyl-sn-glycerol 3-phosphate
